PIGN deficiency
KEGG variant 23556v1, Homo sapiens
Type: Loss of function
Gene: PIGN  GPI ethanolamine phosphate transferase 1 isoform 1

## Variations
mutations; OmimVar: 606097

## Networks
GPI-anchor biosynthesis (nt06018)

## Diseases
Multiple congenital anomalies-hypotonia-seizures syndrome (H01486)

## References
Maydan G et al. Multiple congenital anomalies-hypotonia-seizures syndrome is caused by a mutation in PIGN. J Med Genet 48:383-9 (2011) doi:10.1136/jmg.2010.087114
